KCNIP3 (Kv channel interacting protein 3, calsenilin)
Signalling relations curated in SPIKE. Organism: Homo sapiens.

- Interacts with: CREM (IP) [PMID 16189514]; CREB1 (IP) [PMID 16189514]; CD177 (Y2H) [PMID 16189514, 17145710]; CASP3 (IP) [PMID 16189514]; PSEN2 (IP) [PMID 16189514]; PSEN1 (IP) [PMID 16189514]